MNXR186672: reaction in the MetaNetX namespace

Reaction: 2 H(+) + 2 Reduced-ferredoxins + O2 + 1-18:2-2-18:2-digalactosyldiacylglycerol = 2 Oxidized-ferredoxins + 1-18:2-2-18:3-digalactosyldiacylglycerol + 2 H2O
Mass and charge balanced.
Compounds:
- H(+) (MNXM1; mnx:PROTON), H, charge 1, SMILES [H+]
- Reduced-ferredoxins (MNXM681091; seedM:cpd28082), Fe2S2*8, charge 5, SMILES [*][*][Fe+2]1([*][*])S[Fe+3]([*][*])([*][*])S1
- O2 (MNXM735438; chebi:15379), O2, charge 0, SMILES O=O
- 1-18:2-2-18:2-digalactosyldiacylglycerol (MNXM9563; metacycM:CPD-8082), C51H88O15, charge 0, SMILES CCCCC/C=C\C/C=C\CCCCCCCC(=O)OC[C@H](CO[C@@H]1O[C@H](CO[C@@H]2O[C@H](CO)[C@H](O)[C@H](O)[C@H]2O)[C@H](O)[C@H](O)[C@H]1O)OC(=O)CCCCCCC/C=C\C/C=C\CCCCC
- Oxidized-ferredoxins (MNXM588581; seedM:cpd27757), Fe2S2*8, charge 6, SMILES [*][*][Fe+3]1([*][*])S[Fe+3]([*][*])([*][*])S1
- 1-18:2-2-18:3-digalactosyldiacylglycerol (MNXM9565; metacycM:CPD-8083), C51H86O15, charge 0, SMILES CC/C=C\C/C=C\C/C=C\CCCCCCCC(=O)O[C@H](COC(=O)CCCCCCC/C=C\C/C=C\CCCCC)CO[C@@H]1O[C@H](CO[C@@H]2O[C@H](CO)[C@H](O)[C@H](O)[C@H]2O)[C@H](O)[C@H](O)[C@H]1O
- H2O (WATER; mnx:WATER), H2O, charge 0, SMILES [H]O[H]

The same reaction in each source database:
- ModelSEED rxn46071: O2 + 2 H+ + 1,2-(9Z,12Z-octadecadienoyl)-3-O-[alpha-D-galactosyl-(1->6)-O-beta-D-galactosyl]-sn-glycerol + 2 Reduced-ferredoxins = 2 H2O + 1-(9Z,12Z-octadecenoyl)-2-(9Z,12Z,15Z-octadecatrienoyl)-3-O-[alpha-D-galactosyl-(1->6)-O-beta-D-galactosyl]-sn-glycerol + 2 Oxidized-ferredoxins
